Reaction: 1-tetradecanoyl-sn-glycero-3-phosphocholine + R total 2 position = phosphatidylcholine(1+) + H2O
Not balanced or not checked.
Compounds:
- 1-tetradecanoyl-sn-glycero-3-phosphocholine (MNXM60741; chebi:64489), C22H46NO7P, charge 0, SMILES CCCCCCCCCCCCCC(=O)OC[C@@H](O)COP(=O)([O-])OCC[N+](C)(C)C
- R total 2 position (MNXM739609; biggM:Rtotal2), CO2*, charge -1, SMILES [*]C(=O)[O-]
- phosphatidylcholine(1+) (MNXM726687; chebi:49183), C10H19NO8P*2, charge 1, SMILES [*]C(=O)OCC(COP(=O)(O)OCC[N+](C)(C)C)OC([*])=O
- H2O (WATER; mnx:WATER), H2O, charge 0, SMILES [H]O[H]

The same reaction in each source database:
- BiGG: H+ + R total 2 position + 1-Myristoylglycerophosphocholine = H2O H2O + Phosphatidylcholine (homo sapiens)

Names: Formation of 1-Myristoylglycerophosphocholine by Phospholipase A2

Source identifiers: BiGG PCHOLMYR_HSPLA2
MetaNetX MNXR160392
